Prdm9 (MGI:MGI:2384854)
Organism: Mus musculus
Type: Gene Ontology causal activity model

Annotated activities:
- Prdm9 has histone H3K4 methyltransferase activity [direct assay, mutant phenotype: PMID 16292313, PMID 22028627]
- Prdm9 acts causally upstream of or within spermatogenesis [mutant phenotype: PMID 19074312]
- Prdm9 acts causally upstream of or within positive regulation of meiosis I [mutant phenotype: PMID 16292313]
- Prdm9 acts causally upstream of or within positive regulation of transcription by RNA polymerase II [direct assay: PMID 16292313]
- Prdm9 acts causally upstream of or within meiotic gene conversion [sequence orthology: GO_REF:0000008]
- Prdm9 acts causally upstream of or within positive regulation of reciprocal meiotic recombination [mutant phenotype: PMID 20044538]
- Prdm9 has recombination hotspot binding [direct assay: PMID 22028627]
- Prdm9 has sequence-specific DNA binding [direct assay: PMID 22028627]
Other statements:
- Prdm9 (located in nucleoplasm) [curator inference: PMID 16292313]